A KEGG ortholog group

Functional classification
* KEGG Orthology (KO) > Brite Hierarchies > Protein families: genetic information processing > Spliceosome
* Spliceosome > Other splicing related proteins > Spliceosome associated proteins (SAPs) > RNA binding proteins (RBPs)

Name of this ortholog: plasminogen activator inhibitor 1 RNA-binding protein
KEGG ortholog K13199
Symbol: SERBP1

Genes in model organisms
* Homo sapiens (human): SERBP1
* Mus musculus (house mouse): Serbp1
* Drosophila melanogaster (fruit fly): vig2, PPYR1, Y:3022289..>3024026 FDY, vig
* Caenorhabditis elegans (nematode): vig-1
* Saccharomyces cerevisiae (budding yeast): STM1
* Arabidopsis thaliana (thale cress): AT4G16830, AT4G17520, AT5G47210
* Rattus norvegicus (rat): Serbp1
* Danio rerio (zebrafish): serbp1a, serbp1b

References
* Lee YJ et al. Protein arginine methylation of SERBP1 by protein arginine methyltransferase 1 affects cytoplasmic/nuclear distribution. J Cell Biochem 113:2721-8 (2012) doi:10.1002/jcb.24151
* Peluso JJ et al. Involvement of an unnamed protein, RDA288, in the mechanism through which progesterone mediates its antiapoptotic action in spontaneously immortalized granulosa cells. Endocrinology 145:3014-22 (2004) doi:10.1210/en.2004-0067
